3-Hydroxy-7-oxy-sandaracopimaradien (cpd28868) in ModelSEED biochemistry

formula C20H30O2, charge 0, mass 302.456

Synonyms: 3-Hydroxy-7-oxy-sandaracopimaradiene; oryzalexin B

Formed in:
- 3, 7-Dihydroxy-(+)-sandaracopimaradiene <=> 2 H+ + 3-Hydroxy-7-oxy-sandaracopimaradien (rxn28852)
Consumed in:
- 3-Hydroxy-7-oxy-sandaracopimaradien <=> 2 H+ + 3,7-Dioxo-sandaracopimaradien (rxn28861)